A KEGG BRITE hierarchy (part 30 of 34)

## 4. Lyase reactions
      R06973 3-Oxopropanoate  Acetaldehyde + CO2
      R09164 Phenanthrene-4,5-dicarboxylate  Phenanthrene-4-carboxylate + CO2
      R09207 4,5-Chrysenedicarboxylate  4-Chrysenecarboxylate + CO2
      R09208 4,5-Chrysenedicarboxylate  5-Chrysenecarboxylate + CO2
      R10887 C20913  C20914 + CO2
      R12757 L-Serine  Ethanolamine + CO2
      R13577 O-Citrylserine  N-Citryl-ethanolamine + CO2
      R13586 N-Citrylornithine  N-Citryputrescine + CO2
  4.1.2 Aldehyde-lyases
    4.1.2.2
      R01014 Erythrulose 1-phosphate  Glycerone phosphate + Formaldehyde
    4.1.2.4
      R01066 2-Deoxy-D-ribose 5-phosphate  D-Glyceraldehyde 3-phosphate + Acetaldehyde
    4.1.2.5
      R00751 L-Threonine  Glycine + Acetaldehyde
    4.1.2.8
      R02340 Indoleglycerol phosphate  Indole + D-Glyceraldehyde 3-phosphate
    4.1.2.9
      R01621 D-Xylulose 5-phosphate + Orthophosphate  Acetyl phosphate + D-Glyceraldehyde 3-phosphate + H2O
    4.1.2.10
      R01767 Mandelonitrile  Hydrogen cyanide + Benzaldehyde
      R01409 Cyanohydrin  Cyanide ion + Aldehyde
      R02811 Cyanohydrin  Ketone + Cyanide ion
    4.1.2.11
      R02676 (S)-4-Hydroxymandelonitrile  Hydrogen cyanide + 4-Hydroxybenzaldehyde
      R01409 Cyanohydrin  Cyanide ion + Aldehyde
      R02811 Cyanohydrin  Ketone + Cyanide ion
    4.1.2.12
      R01216 2-Dehydropantoate  3-Methyl-2-oxobutanoic acid + Formaldehyde
    4.1.2.13
      R01068 D-Fructose 1,6-bisphosphate  Glycerone phosphate + D-Glyceraldehyde 3-phosphate
      R01070 beta-D-Fructose 1,6-bisphosphate  Glycerone phosphate + D-Glyceraldehyde 3-phosphate
      R01829 Sedoheptulose 1,7-bisphosphate  Glycerone phosphate + D-Erythrose 4-phosphate
      R02568 D-Fructose 1-phosphate  Glycerone phosphate + D-Glyceraldehyde
    4.1.2.14
      R05605 2-Dehydro-3-deoxy-6-phospho-D-gluconate  D-Glyceraldehyde 3-phosphate + Pyruvate
    4.1.2.17
      R02262 L-Fuculose 1-phosphate  Glycerone phosphate + (S)-Lactaldehyde
      R12696 D-Ribulose 1-phosphate  Glycerone phosphate + Glycolaldehyde
    4.1.2.18
      R01784 2-Dehydro-3-deoxy-L-arabinonate  Pyruvate + Glycolaldehyde
      R03081 2-Dehydro-3-deoxy-D-fuconate  Pyruvate + (R)-Lactaldehyde
    4.1.2.19
      R02263 L-Rhamnulose 1-phosphate  Glycerone phosphate + (S)-Lactaldehyde
      R01785 L-Xylulose 1-phosphate  Glycerone phosphate + Glycolaldehyde
    4.1.2.20
      R03277 2-Hydroxy-3-oxopropanoate + Pyruvate  2-Dehydro-3-deoxy-D-glucarate
      R02754 5-Dehydro-4-deoxy-D-glucarate  Pyruvate + 2-Hydroxy-3-oxopropanoate
    4.1.2.21
      R01064 2-Dehydro-3-deoxy-6-phospho-D-galactonate  Pyruvate + D-Glyceraldehyde 3-phosphate
    4.1.2.22
      R00761 D-Fructose 6-phosphate + Orthophosphate  Acetyl phosphate + D-Erythrose 4-phosphate + H2O
    4.1.2.23
      R01576 3-Deoxy-D-manno-octulosonate  Pyruvate + D-Arabinose
    4.1.2.24
      R03345 N,N-Dimethylaniline N-oxide  N-Methylaniline + Formaldehyde
    4.1.2.25
      R03504 7,8-Dihydroneopterin  Glycolaldehyde + 6-(Hydroxymethyl)-7,8-dihydropterin
    4.1.2.26
      R01766 L-threo-3-Phenylserine  Glycine + Benzaldehyde
    4.1.2.27
      R02464 Sphinganine 1-phosphate  Ethanolamine phosphate + Hexadecanal
      R06516 Sphingosine 1-phosphate  Ethanolamine phosphate + Hexadecenal
    4.1.2.28
      R01782 2-Dehydro-3-deoxy-D-xylonate  Pyruvate + Glycolaldehyde
    4.1.2.29
      R05378 2-Deoxy-5-keto-D-gluconic acid 6-phosphate  3-Oxopropanoate + Glycerone phosphate
    4.1.2.32
      R02512 Trimethylamine N-oxide  Dimethylamine + Formaldehyde
    4.1.2.33
      R03723 (24R,24(1)R)-Fucosterol epoxide  Desmosterol + Acetaldehyde
    4.1.2.34
      R07713 (3Z)-4-(2-Carboxyphenyl)-2-oxobut-3-enoate + H2O  2-Carboxybenzaldehyde + Pyruvate
      R03465 (3E)-4-(2-Carboxyphenyl)-2-oxobut-3-enoate + H2O  2-Carboxybenzaldehyde + Pyruvate
    4.1.2.35
      R00038 2 Propanal  4-Hydroxyhexan-3-one
    4.1.2.36
      R00753 (S)-Lactate  Formate + Acetaldehyde
    4.1.2.38
      R00027 Benzoin  2 Benzaldehyde
    4.1.2.40
      R01069 D-Tagatose 1,6-bisphosphate  Glycerone phosphate + D-Glyceraldehyde 3-phosphate
    4.1.2.42
      R08195 D-Threonine  Glycine + Acetaldehyde
      R08196 D-Allothreonine  Glycine + Acetaldehyde
    4.1.2.43
      R05338 D-Ribulose 5-phosphate + Formaldehyde  D-arabino-Hex-3-ulose 6-phosphate
    4.1.2.44
      R09556 2,3-Epoxy-2,3-dihydrobenzoyl-CoA + 2 H2O  3,4-Didehydroadipyl-CoA semialdehyde + Formate
    4.1.2.45
      R05136 Salicylaldehyde + Pyruvate  trans-o-Hydroxybenzylidenepyruvate + H2O
    4.1.2.46
      R09358 (2R)-2-Hydroxy-2-methylbutanenitrile  Methyl ethyl ketone + Hydrogen cyanide
      R01553 Acetone cyanohydrin  Hydrogen cyanide + Acetone
      R02811 Cyanohydrin  Ketone + Cyanide ion
    4.1.2.47
      R01409 Cyanohydrin  Cyanide ion + Aldehyde
      R01553 Acetone cyanohydrin  Hydrogen cyanide + Acetone
      R02811 Cyanohydrin  Ketone + Cyanide ion
      R09359 (S)-Hydroxynitrile  Cyanide ion + Aldehyde
    4.1.2.48
      R00751 L-Threonine  Glycine + Acetaldehyde
      R06171 L-Allothreonine  Glycine + Acetaldehyde
    4.1.2.49
      R06171 L-Allothreonine  Glycine + Acetaldehyde
    4.1.2.50
      R09959 7,8-Dihydroneopterin 3'-triphosphate + H2O  6-Carboxy-5,6,7,8-tetrahydropterin + Acetaldehyde + Triphosphate
    4.1.2.51
      R08570 2-Dehydro-3-deoxy-D-gluconate  D-Glyceraldehyde + Pyruvate
      R10616 2-Dehydro-3-deoxy-D-galactonate  Pyruvate + D-Glyceraldehyde
    4.1.2.52
      R01645 4-Hydroxy-2-oxo-heptanedioate  Succinate semialdehyde + Pyruvate
      R01647 Succinate semialdehyde + Pyruvate  2,4-Dihydroxyhept-2-enedioate
    4.1.2.53
      R02261 2-Dehydro-3-deoxy-L-rhamnonate  (S)-Lactaldehyde + Pyruvate
    4.1.2.54
      R10550 2-Dehydro-3-deoxy-L-galactonate  Pyruvate + L-Glyceraldehyde
    4.1.2.55
      R01064 2-Dehydro-3-deoxy-6-phospho-D-galactonate  Pyruvate + D-Glyceraldehyde 3-phosphate
      R05605 2-Dehydro-3-deoxy-6-phospho-D-gluconate  D-Glyceraldehyde 3-phosphate + Pyruvate
      R08570 2-Dehydro-3-deoxy-D-gluconate  D-Glyceraldehyde + Pyruvate
      R10616 2-Dehydro-3-deoxy-D-galactonate  Pyruvate + D-Glyceraldehyde
    4.1.2.56
      R10673 2-Amino-4,5-dihydroxy-6-oxo-7-(phosphooxy)heptanoate  Glycerone phosphate + L-Aspartate 4-semialdehyde
    4.1.2.57
      R10760 6-Deoxy-6-sulfo-D-fructose 1-phosphate  Glycerone phosphate + (2S)-3-Sulfolactaldehyde
    4.1.2.58
      R11213 2-Dehydro-3,6-dideoxy-6-sulfo-D-gluconate  (2S)-3-Sulfolactaldehyde + Pyruvate
    4.1.2.59
      R11718 Dihydroneopterin phosphate  6-(Hydroxymethyl)-7,8-dihydropterin + Glycolaldehyde phosphate
    4.1.2.60
      R11719 7,8-Dihydroneopterin 3'-triphosphate  6-(Hydroxymethyl)-7,8-dihydropterin + Glycolaldehyde triphosphate
    4.1.2.61
      R05772 Feruloyl-CoA + H2O  4-Hydroxy-3-methoxyphenyl-beta-hydroxypropanoyl-CoA
      R05773 4-Hydroxy-3-methoxyphenyl-beta-hydroxypropanoyl-CoA  4-Hydroxy-3-methoxy-benzaldehyde + Acetyl-CoA
      R12566 Feruloyl-CoA + H2O  4-Hydroxy-3-methoxy-benzaldehyde + Acetyl-CoA
    4.1.2.62
      R12612 5-Deoxy-D-ribulose 1-phosphate  Glycerone phosphate + Acetaldehyde
      R12613 S-Methyl-5-thio-D-ribulose 1-phosphate  Glycerone phosphate + (2-Methylthio)acetaldehyde
    4.1.2.63
      R12799 2-Hydroxy-3-methyl-fatty-acyl-CoA  2-Methyl-branched fatty aldehyde + Formyl-CoA
      R12800 (2R)-2-Hydroxy-long-chain fatty acyl-CoA  Long-chain fatty aldehyde + Formyl-CoA
    4.1.2.64
      R13181 2-Dehydro-3-deoxy-L-fuconate  Pyruvate + (S)-Lactaldehyde
    4.1.2.65
      R13322 Ferulate + H2O  3-Hydroxy-3-(4-hydroxy-3-methoxyphenyl)propanoate
      R13323 3-Hydroxy-3-(4-hydroxy-3-methoxyphenyl)propanoate  4-Hydroxy-3-methoxy-benzaldehyde + Acetate
      R13324 Ferulate + H2O  4-Hydroxy-3-methoxy-benzaldehyde + Acetate
    4.1.2.66
      R13287 4-Coumarate + H2O  3-Hydroxy-3-(4-hydroxyphenyl)propanoate
      R13288 3-Hydroxy-3-(4-hydroxyphenyl)propanoate  4-Hydroxybenzaldehyde + Acetate
      R13289 4-Coumarate + H2O  4-Hydroxybenzaldehyde + Acetate
    4.1.2.67
      R13606 2-Dehydro-3,6-dideoxy-6-sulfo-D-galactonate  (2S)-3-Sulfolactaldehyde + Pyruvate
    4.1.2.-
      R03284 4-Trimethylammoniobutanal + Glycine  (3S)-3-Hydroxy-N6,N6,N6-trimethyl-L-lysine
      R05648 cis-4-(1'-Hydroxynaphth-2'-yl)-2-oxobut-3-enoate + H2O  1-Hydroxy-2-naphthaldehyde + Pyruvate
      R06516 Sphingosine 1-phosphate  Ethanolamine phosphate + Hexadecenal
      R12696 D-Ribulose 1-phosphate  Glycerone phosphate + Glycolaldehyde
  4.1.3 Oxo-acid-lyases
    4.1.3.1
      R00479 Isocitrate  Succinate + Glyoxylate
    4.1.3.3
      R12768 Aceneuramate  N-Acetyl-D-mannosamine + Pyruvate
      R01811 N-Acetylneuraminate  N-Acetyl-D-mannosamine + Pyruvate
    4.1.3.4
      R01360 (S)-3-Hydroxy-3-methylglutaryl-CoA  Acetyl-CoA + Acetoacetate
      R08090 3-Hydroxy-3-(4-methylpent-3-en-1-yl)glutaryl-CoA  7-Methyl-3-oxo-6-octenoyl-CoA + Acetate
    4.1.3.6
      R00362 Citrate  Acetate + Oxaloacetate
    4.1.3.13
      R00477 3-Oxalomalate  Oxaloacetate + Glyoxylate
    4.1.3.14
      R00478 erythro-3-Hydroxy-Ls-aspartate  Glycine + Glyoxylate
    4.1.3.16
      R00470 4-Hydroxy-2-oxoglutarate  Pyruvate + Glyoxylate
      R00471 (4R)-4-Hydroxy-2-oxoglutarate  Pyruvate + Glyoxylate
      R10283 (4S)-4-Hydroxy-2-oxoglutarate  Pyruvate + Glyoxylate
    4.1.3.17
      R00008 Parapyruvate  2 Pyruvate
      R00350 4-Carboxy-4-hydroxy-2-oxoadipate  Oxaloacetate + Pyruvate
    4.1.3.22
      R00325 (S)-2-Methylmalate  Acetate + Pyruvate
    4.1.3.24
      R00473 L-Malyl-CoA  Acetyl-CoA + Glyoxylate
      R00934 Propanoyl-CoA + Glyoxylate  L-erythro-3-Methylmalyl-CoA
    4.1.3.25
      R00237 (3S)-Citramalyl-CoA  Acetyl-CoA + Pyruvate
    4.1.3.26
      R08090 3-Hydroxy-3-(4-methylpent-3-en-1-yl)glutaryl-CoA  7-Methyl-3-oxo-6-octenoyl-CoA + Acetate
    4.1.3.27
      R00986 Chorismate + L-Glutamine  Anthranilate + Pyruvate + L-Glutamate
      R00985 Chorismate + Ammonia  Anthranilate + Pyruvate + H2O
    4.1.3.30
      R00409 (2S,3R)-3-Hydroxybutane-1,2,3-tricarboxylate  Pyruvate + Succinate
    4.1.3.32
      R01355 (2R,3S)-2,3-Dimethylmalate  Propanoate + Pyruvate
    4.1.3.34
      R00354 (3S)-Citryl-CoA  Acetyl-CoA + Oxaloacetate
    4.1.3.35
      R02232 (1-Hydroxycyclohexan-1-yl)acetyl-CoA  Acetyl-CoA + Cyclohexanone
    4.1.3.36
      R04150 2-Succinylbenzoyl-CoA  1,4-Dihydroxy-2-naphthoate + CoA
      R07263 2-Succinylbenzoyl-CoA  1,4-Dihydroxy-2-naphthoyl-CoA + H2O
    4.1.3.38
      R05553 4-Amino-4-deoxychorismate  4-Aminobenzoate + Pyruvate
    4.1.3.39
      R00750 Acetaldehyde + Pyruvate  4-Hydroxy-2-oxopentanoate
    4.1.3.40
      R01302 4-Hydroxybenzoate + Pyruvate  Chorismate
    4.1.3.41
      R09717 threo-3-Hydroxy-D-aspartate  Glycine + Glyoxylate
      R09718 D-erythro-3-Hydroxyaspartate  Glycine + Glyoxylate
    4.1.3.42
      R10283 (4S)-4-Hydroxy-2-oxoglutarate  Pyruvate + Glyoxylate
      R00470 4-Hydroxy-2-oxoglutarate  Pyruvate + Glyoxylate
    4.1.3.43
      R05298 Propanal + Pyruvate  4-Hydroxy-2-oxohexanoic acid
    4.1.3.44
      R10552 N1-Methylguanine in tRNA(Phe) + Pyruvate + S-Adenosyl-L-methionine  4-Demethylwyosine in tRNA(Phe) + L-Methionine + 5'-Deoxyadenosine + CO2 + H2O
    4.1.3.45
      R10597 Chorismate  3-Hydroxybenzoate + Pyruvate
    4.1.3.46
      R10674 (3R)-Citramalyl-CoA  Acetyl-CoA + Pyruvate
    4.1.3.-
      R05063 2-Propylmalate + CoA  2-Oxopentanoic acid + Acetyl-CoA + H2O
      R09185 cis-4-(8-Hydroxypyren-7-yl)-2-oxobut-3-enoate  10-Oxabenzo[def]chrysen-9-one + Formate
      R13474 17-Hydroxy-3-oxo-4-pregnene-20-carboxyl-CoA  Androstenedione + Propanoyl-CoA
  4.1.99 Other carbon-carbon lyases
    4.1.99.1
      R00673 L-Tryptophan + H2O  Indole + Pyruvate + Ammonia
      R11099 2-Iminopropanoate + H2O  Pyruvate + Ammonia
      R11100 Dehydroalanine  2-Iminopropanoate
      R12758 L-Tryptophan  Indole + Dehydroalanine
    4.1.99.2
      R00728 L-Tyrosine + H2O  Phenol + Pyruvate + Ammonia
      R11099 2-Iminopropanoate + H2O  Pyruvate + Ammonia
      R11100 Dehydroalanine  2-Iminopropanoate
      R12759 L-Tyrosine  Phenol + Dehydroalanine
    4.1.99.3
      R00034 Cyclobutadipyrimidine  2 Pyrimidine 5'-deoxynucleotide
      R08765 Thymine dimer  Two thymine residues (in DNA)
    4.1.99.5
      R03728 Octadecanal + Oxygen + 2 NADPH + 2 H+  Heptadecane + Formate + H2O + 2 NADP+
      R09466 Long-chain aldehyde  Alkane + CO
    4.1.99.11
      R05598 Toluene + Fumarate  Benzylsuccinate
    4.1.99.12
      R07281 D-Ribulose 5-phosphate  L-3,4-Dihydroxybutan-2-one 4-phosphate + Formate
    4.1.99.16
      R09487 (1E,4S,5E,7R)-Germacra-1(10),5-dien-11-ol + H2O  Geosmin + Acetone
      R08543 trans,trans-Farnesyl diphosphate + 2 H2O  Geosmin + Diphosphate + Acetone
    4.1.99.17
      R03472 Aminoimidazole ribotide + S-Adenosyl-L-methionine  4-Amino-2-methyl-5-(phosphooxymethyl)pyrimidine + 5'-Deoxyadenosine + L-Methionine + Formate + CO
    4.1.99.19
      R10246 L-Tyrosine + S-Adenosyl-L-methionine + Reduced acceptor  Iminoglycine + 4-Cresol + 5'-Deoxyadenosine + L-Methionine + Acceptor
    4.1.99.20
      R10469 2-Amino-4,5-dihydroxy-6-oxo-7-(phosphooxy)heptanoate  3-Amino-4-hydroxybenzoate + Orthophosphate + 2 H2O
    4.1.99.22
      R09394 GTP + S-Adenosyl-L-methionine + Reduced acceptor  (8S)-3',8-Cyclo-7,8-dihydroguanosine 5'-triphosphate + 5'-Deoxyadenosine + L-Methionine + Acceptor
    4.1.99.23
      R11919 Aminoimidazole ribotide + S-Adenosyl-L-methionine + Reduced acceptor  5-Hydroxybenzimidazole + 5'-Deoxyadenosine + L-Methionine + Formate + Ammonia + Orthophosphate + Acceptor
    4.1.99.24
      R12150 L-Tyrosine + D-Ribulose 5-phosphate  (2S)-3-(4-Hydroxyphenyl)-2-isocyanopropanoate + Hydroxyacetone + Formaldehyde + Orthophosphate + H2O
    4.1.99.25
      R12151 L-Tryptophan + D-Ribulose 5-phosphate  (2S)-3-(1H-Indol-3-yl)-2-isocyanopropanoate + Hydroxyacetone + Formaldehyde + Orthophosphate + H2O
    4.1.99.26
      R12750 C-Terminal [mycofactocin precursor peptide]-glycyl-3-amino-5-[(4-hydroxyphenyl)methyl]-4,4-dimethylpyrrolidin-2-one + 5'-Deoxyadenosine + L-Methionine + Acceptor  C-Terminal [mycofactocin precursor peptide]-glycyl-L-valyl-4-[2-aminoethenyl]phenol + S-Adenosyl-L-methionine + Reduced acceptor
    4.1.99.27
      R13135 (-)-Cyclopenine  Viridicatin + Methyl isocyanate
    4.1.99.28
      R13184 3'-Dehydrocarminate  1,5-Anhydro-D-erythro-hex-1-en-3-ulose + Kermesate
    4.1.99.29
      R08589 Cyclic dehypoxanthine futalosine  1,4-Dihydroxy-6-naphthoate + Glycerone
    4.1.99.-
      R06903 2-Methylnaphthalene + Fumarate  2-Naphtylmethylsuccinic acid
  4.1.- Carbon-carbon lyases
    4.1.-.-
      R13481 (7aS)-7a-Methyl-1,5-dioxo-2,3,5,6,7,7a-hexahydro-1H-indene-4-carboxyl-CoA + H2O  (3R)-2-(2-carboxyethyl)-3-methyl-6-oxocyclohex-1-ene-1-carboxyl-CoA
      R13482 (3R)-2-(2-carboxyethyl)-3-methyl-6-oxocyclohex-1-ene-1-carboxyl-CoA + H2O  9-Carboxy-6-methyl-3,7-dioxononanoyl-CoA
4.2 Carbon-oxygen lyases
  4.2.1 Hydro-lyases
    4.2.1.1
      R00132 Carbonic acid  CO2 + H2O
      R10092 HCO3- + H+  CO2 + H2O
    4.2.1.2
      R01082 (S)-Malate  Fumarate + H2O
    4.2.1.3
      R01324 Citrate  Isocitrate
      R01325 Citrate  cis-Aconitate + H2O
      R01900 Isocitrate  cis-Aconitate + H2O
    4.2.1.5
      R03032 D-Arabinonate  2-Dehydro-3-deoxy-D-xylonate + H2O
    4.2.1.6
      R03033 D-Galactonate  2-Dehydro-3-deoxy-D-galactonate + H2O
    4.2.1.7
      R01540 D-Altronate  2-Dehydro-3-deoxy-D-gluconate + H2O
    4.2.1.8
      R05606 D-Mannonate  2-Dehydro-3-deoxy-D-gluconate + H2O
    4.2.1.9
      R01209 2,3-Dihydroxy-3-methylbutanoate  3-Methyl-2-oxobutanoic acid + H2O
      R04441 (R)-2,3-Dihydroxy-3-methylbutanoate  3-Methyl-2-oxobutanoic acid + H2O
      R05070 (R)-2,3-Dihydroxy-3-methylpentanoate  (S)-3-Methyl-2-oxopentanoic acid + H2O
    4.2.1.10
      R03084 3-Dehydroquinate  3-Dehydroshikimate + H2O
    4.2.1.11
      R00658 2-Phospho-D-glycerate  Phosphoenolpyruvate + H2O
      R04206 3-Phospho-D-erythronate  Phosphoenol-4-deoxy-3-tetrulosonate + H2O
    4.2.1.12
      R02036 6-Phospho-D-gluconate  2-Dehydro-3-deoxy-6-phospho-D-gluconate + H2O
    4.2.1.17
      R02685 (3S)-3-Hydroxyacyl-CoA  trans-2,3-Dehydroacyl-CoA + H2O
      R07314 (3S)-3-Hydroxyacyl-CoA  (3E)-3-Enoyl-CoA + H2O
      R03026 (S)-3-Hydroxybutanoyl-CoA  Crotonoyl-CoA + H2O
      R03045 3-Hydroxypropionyl-CoA  Propenoyl-CoA + H2O
      R03224 (3R)-3-Hydroxyacyl-CoA  cis-2,3-Dehydroacyl-CoA + H2O
      R04137 3-Hydroxyisovaleryl-CoA  3-Methylcrotonyl-CoA + H2O
      R04170 (S)-3-Hydroxydodecanoyl-CoA  2-trans-Dodecenoyl-CoA + H2O
      R04204 (2S,3S)-3-Hydroxy-2-methylbutanoyl-CoA  2-Methylbut-2-enoyl-CoA + H2O
      R04224 2-Methylprop-2-enoyl-CoA + H2O  (S)-3-Hydroxyisobutyryl-CoA
      R04738 (S)-3-Hydroxyhexadecanoyl-CoA  trans-Hexadec-2-enoyl-CoA + H2O
      R04740 (S)-3-Hydroxytetradecanoyl-CoA  trans-Tetradec-2-enoyl-CoA + H2O
      R04744 (S)-Hydroxydecanoyl-CoA  trans-Dec-2-enoyl-CoA + H2O
      R04746 (S)-3-Hydroxyoctanoyl-CoA  trans-Oct-2-enoyl-CoA + H2O
      R04749 (S)-Hydroxyhexanoyl-CoA  trans-Hex-2-enoyl-CoA + H2O
      R05595 Crotonoyl-CoA + H2O  3-Hydroxybutanoyl-CoA
      R06411 cis-2-Methyl-5-isopropylhexa-2,5-dienoyl-CoA + H2O  3-Hydroxy-2,6-dimethyl-5-methylene-heptanoyl-CoA
      R06412 trans-2-Methyl-5-isopropylhexa-2,5-dienoyl-CoA + H2O  3-Hydroxy-2,6-dimethyl-5-methylene-heptanoyl-CoA
      R06942 5-Carboxy-2-pentenoyl-CoA + H2O  (3S)-3-Hydroxyadipyl-CoA
      R07889 3-Hydroxy-OPC8-CoA  trans-2-Enoyl-OPC8-CoA + H2O
      R07893 3-Hydroxy-OPC6-CoA  trans-2-Enoyl-OPC6-CoA + H2O
      R07897 3-Hydroxy-OPC4-CoA  trans-2-Enoyl-OPC4-CoA + H2O
      R08093 (2E)-5-Methylhexa-2,4-dienoyl-CoA + H2O  3-Hydroxy-5-methylhex-4-enoyl-CoA
    4.2.1.18
      R02085 (S)-3-Hydroxy-3-methylglutaryl-CoA  3-Methylglutaconyl-CoA + H2O
    4.2.1.19
      R03457 D-erythro-1-(Imidazol-4-yl)glycerol 3-phosphate  3-(Imidazol-4-yl)-2-oxopropyl phosphate + H2O
    4.2.1.20
      R00674 L-Serine + Indole  L-Tryptophan + H2O
      R02340 Indoleglycerol phosphate  Indole + D-Glyceraldehyde 3-phosphate
      R02722 L-Serine + Indoleglycerol phosphate  L-Tryptophan + D-Glyceraldehyde 3-phosphate + H2O
    4.2.1.22
      R01290 L-Serine + L-Homocysteine  L-Cystathionine + H2O
      R00891 L-Serine + Hydrogen sulfide  L-Cysteine + H2O
      R01289 L-Serine + L-Homocysteine  Cystathionine + H2O
      R04942 L-Serine + Selenohomocysteine  L-Selenocystathionine + H2O
    4.2.1.24
      R00036 2 5-Aminolevulinate  Porphobilinogen + 2 H2O
    4.2.1.25
      R02522 L-Arabinonate  2-Dehydro-3-deoxy-L-arabinonate + H2O
    4.2.1.27
      R01611 3-Oxopropanoate  Propynoate + H2O
      R01367 Acetoacetate  3-Butynoate + H2O
    4.2.1.28
      R02376 Propane-1,2-diol  Propanal + H2O
    4.2.1.30
      R01047 Glycerol  3-Hydroxypropanal + H2O
    4.2.1.31
      R02419 (R)-Malate  Maleic acid + H2O
    4.2.1.32
      R00339 (R,R)-Tartaric acid  Oxaloacetate + H2O
    4.2.1.33
      R03968 alpha-Isopropylmalate  2-Isopropylmaleate + H2O
      R04001 (2R,3S)-3-Isopropylmalate  2-Isopropylmaleate + H2O
      R10170 (2R,3S)-3-Isopropylmalate  alpha-Isopropylmalate
    4.2.1.34
      R03693 (S)-2-Methylmalate  Mesaconate + H2O
    4.2.1.35
      R03896 (R)-2-Methylmalate  2-Methylmaleate + H2O
      R03898 2-Methylmaleate + H2O  D-erythro-3-Methylmalate
    4.2.1.36
      R04371 Homoisocitrate  (Z)-But-1-ene-1,2,4-tricarboxylate + H2O
    4.2.1.39
      R01538 D-Gluconic acid  2-Dehydro-3-deoxy-D-gluconate + H2O
    4.2.1.40
      R02752 D-Glucarate  5-Dehydro-4-deoxy-D-glucarate + H2O
      R08056 D-Glucarate  2-Dehydro-3-deoxy-D-glucarate + H2O
    4.2.1.41
      R02279 5-Dehydro-4-deoxy-D-glucarate  2,5-Dioxopentanoate + H2O + CO2
    4.2.1.42
      R05608 D-Galactarate  5-Dehydro-4-deoxy-D-glucarate + H2O
    4.2.1.43
      R02278 2-Dehydro-3-deoxy-L-arabinonate  2,5-Dioxopentanoate + H2O
    4.2.1.44
      R02782 2,4,6/3,5-Pentahydroxycyclohexanone  3D-3,5/4-Trihydroxycyclohexane-1,2-dione + H2O
    4.2.1.45
      R02426 CDP-glucose  CDP-4-dehydro-6-deoxy-D-glucose + H2O
    4.2.1.46
      R06513 dTDP-glucose  dTDP-4-oxo-6-deoxy-D-glucose + H2O
    4.2.1.47
      R00888 GDP-mannose  GDP-4-dehydro-6-deoxy-D-mannose + H2O
    4.2.1.48
      R01583 D-Glutamate  5-Oxo-D-proline + H2O
    4.2.1.49
      R02914 4-Imidazolone-5-propanoate  Urocanate + H2O
    4.2.1.50
      R02378 L-Serine + Pyrazole  3-(Pyrazol-1-yl)-L-alanine + H2O
    4.2.1.51
      R01373 Prephenate  Phenylpyruvate + H2O + CO2
      R00691 L-Arogenate  L-Phenylalanine + H2O + CO2
    4.2.1.53
      R02813 (R)-10-Hydroxystearate  (9Z)-Octadecenoic acid + H2O
    4.2.1.54
      R02963 Lactoyl-CoA  Propenoyl-CoA + H2O
    4.2.1.55
      R03027 (R)-3-Hydroxybutanoyl-CoA  Crotonoyl-CoA + H2O
    4.2.1.56
      R02490 Citramalyl-CoA  Itaconyl-CoA + H2O
      R02491 (3S)-Citramalyl-CoA  Itaconyl-CoA + H2O
    4.2.1.57
      R03493 3-Hydroxy-3-(4-methylpent-3-en-1-yl)glutaryl-CoA  3-(4-Methylpent-3-en-1-yl)pent-2-enedioyl-CoA + H2O
    4.2.1.59
      R10208 (3R)-3-Hydroxyacyl-[acyl-carrier protein]  trans-2,3-Dehydroacyl-[acyl-carrier protein] + H2O
      R04428 (3R)-3-Hydroxybutanoyl-[acyl-carrier protein]  But-2-enoyl-[acyl-carrier protein] + H2O
      R04535 (3R)-3-Hydroxydecanoyl-[acyl-carrier protein]  trans-Dec-2-enoyl-[acp] + H2O
      R04537 (3R)-3-Hydroxyoctanoyl-[acyl-carrier protein]  trans-Oct-2-enoyl-[acp] + H2O
      R04544 (3R)-3-Hydroxypalmitoyl-[acyl-carrier protein]  trans-Hexadec-2-enoyl-[acp] + H2O
      R04568 (3R)-3-Hydroxytetradecanoyl-[acyl-carrier protein]  trans-Tetradec-2-enoyl-[acp] + H2O
      R04954 (3R)-3-Hydroxyhexanoyl-[acyl-carrier protein]  trans-Hex-2-enoyl-[acp] + H2O
      R04965 (3R)-3-Hydroxydodecanoyl-[acyl-carrier protein]  trans-Dodec-2-enoyl-[acp] + H2O
      R10117 3-Hydroxyglutaryl-[acp] methyl ester  Enoylglutaryl-[acp] methyl ester + H2O
      R10121 3-Hydroxypimeloyl-[acp] methyl ester  Enoylpimeloyl-[acp] methyl ester + H2O
    4.2.1.62
      R03675 5alpha-Ergosta-7,22-diene-3beta,5-diol  Ergosterol + H2O
    4.2.1.65
      R01267 L-Asparagine  3-Cyano-L-alanine + H2O
    4.2.1.66
      R01408 Formamide  Hydrogen cyanide + H2O
    4.2.1.67
      R03671 D-Fuconate  2-Dehydro-3-deoxy-D-fuconate + H2O
    4.2.1.68
      R03688 L-Fuconate  2-Dehydro-3-deoxy-L-fuconate + H2O
    4.2.1.69
      R00778 Urea  Cyanamide + H2O
    4.2.1.70
      R01055 Uracil + D-Ribose 5-phosphate  Pseudouridine 5'-phosphate + H2O
    4.2.1.73
      R03742 Protoaphin aglucone  Xanthoaphin + H2O
    4.2.1.74
      R02685 (3S)-3-Hydroxyacyl-CoA  trans-2,3-Dehydroacyl-CoA + H2O
      R04170 (S)-3-Hydroxydodecanoyl-CoA  2-trans-Dodecenoyl-CoA + H2O
      R04738 (S)-3-Hydroxyhexadecanoyl-CoA  trans-Hexadec-2-enoyl-CoA + H2O
      R04740 (S)-3-Hydroxytetradecanoyl-CoA  trans-Tetradec-2-enoyl-CoA + H2O
      R04744 (S)-Hydroxydecanoyl-CoA  trans-Dec-2-enoyl-CoA + H2O
      R04746 (S)-3-Hydroxyoctanoyl-CoA  trans-Oct-2-enoyl-CoA + H2O
      R04749 (S)-Hydroxyhexanoyl-CoA  trans-Hex-2-enoyl-CoA + H2O
      R07889 3-Hydroxy-OPC8-CoA  trans-2-Enoyl-OPC8-CoA + H2O
      R07893 3-Hydroxy-OPC6-CoA  trans-2-Enoyl-OPC6-CoA + H2O
      R07897 3-Hydroxy-OPC4-CoA  trans-2-Enoyl-OPC4-CoA + H2O
    4.2.1.75
      R03165 Hydroxymethylbilane  Uroporphyrinogen III + H2O
    4.2.1.76
      R00293 UDP-glucose  UDP-4-dehydro-6-deoxy-D-glucose + H2O
    4.2.1.77
      R04374 trans-3-Hydroxy-L-proline  1-Pyrroline-2-carboxylate + H2O
    4.2.1.79
      R04424 2-Methylcitrate  (Z)-But-2-ene-1,2,3-tricarboxylate + H2O
    4.2.1.80
      R02601 2-Hydroxy-2,4-pentadienoate + H2O  4-Hydroxy-2-oxopentanoate
      R04781 4-Carboxy-4-hydroxy-2-oxoadipate  4-Carboxy-2-oxo-3-hexenedioate + H2O
      R05297 (4E)-2-Oxohexenoic acid + H2O  4-Hydroxy-2-oxohexanoic acid
    4.2.1.81
      R00340 (S,S)-Tartaric acid  Oxaloacetate + H2O
    4.2.1.82
      R02429 D-Xylonate  2-Dehydro-3-deoxy-D-xylonate + H2O
    4.2.1.83
      R04478 4-Carboxy-4-hydroxy-2-oxoadipate  (1E)-4-Oxobut-1-ene-1,2,4-tricarboxylate + H2O
    4.2.1.84
      R02826 Aliphatic amide  Nitrile + H2O
      R02828 Monocarboxylic acid amide  Nitrile + H2O
      R04020 (Indol-3-yl)acetamide  3-Indoleacetonitrile + H2O
      R05379 Acrylamide  Acrylonitrile + H2O
      R05596 Benzonitrile + H2O  Benzamide
      R07780 Bromoxynil + H2O  3,5-Dibromo-4-hydroxybenzamide
      R07854 Phenylacetonitrile + H2O  2-Phenylacetamide
    4.2.1.85
      R03069 2,3-Dimethylmaleate + H2O  (2R,3S)-2,3-Dimethylmalate
    4.2.1.87
      R03358 Octopamine  4-Hydroxyphenylacetaldehyde + Ammonia
    4.2.1.88
      R03359 (-)-Sympatol  4-Hydroxyphenylacetaldehyde + Methylamine
    4.2.1.90
      R03774 L-Rhamnonate  2-Dehydro-3-deoxy-L-rhamnonate + H2O
    4.2.1.91
      R00691 L-Arogenate  L-Phenylalanine + H2O + CO2
      R01373 Prephenate  Phenylpyruvate + H2O + CO2
    4.2.1.92
      R07863 13(S)-HPOT  (9Z,15Z)-(13S)-12,13-Epoxyoctadeca-9,11,15-trienoic acid + H2O
      R07865 9(S)-HPOT  9,10-EOT + H2O
    4.2.1.93
      R00129 ATP + (6S)-6beta-Hydroxy-1,4,5,6-tetrahydronicotinamide-adenine dinucleotide  ADP + Orthophosphate + NADH
      R10288 ATP + (6S)-6beta-Hydroxy-1,4,5,6-tetrahydronicotinamide-adenine dinucleotide phosphate  ADP + Orthophosphate + NADPH
    4.2.1.94
      R02907 Scytalone  1,3,8-Naphthalenertriol + H2O
    4.2.1.95
      R03622 Kievitone hydrate  Kievitone + H2O
    4.2.1.96
      R04734 4a-Hydroxytetrahydrobiopterin  Dihydrobiopterin + H2O
    4.2.1.97
      R04728 Phaseollidin hydrate  Phaseollidin + H2O
    4.2.1.98
      R04166 16alpha-Hydroxyprogesterone  16-Dehydroprogesterone + H2O
      R05174 16alpha-Hydroxypregnenolone  16,17-Didehydropregnenolone + H2O
    4.2.1.99
      R04425 (2S,3R)-3-Hydroxybutane-1,2,3-tricarboxylate  (Z)-But-2-ene-1,2,3-tricarboxylate + H2O
    4.2.1.100
      R05597 Cyclohexa-1,5-diene-1-carbonyl-CoA + H2O  6-Hydroxycyclohex-1-ene-1-carbonyl-CoA
    4.2.1.103
      R05771 N-Cyclohexylformamide  Cyclohexyl isocyanide + H2O
    4.2.1.104
      R03546 Cyanate + H+ + HCO3-  CO2 + Carbamate
      R07316 Carbamate  Ammonia + CO2
      R10079 Cyanate + HCO3- + H+  Ammonia + 2 CO2
    4.2.1.105
      R07317 2,7,4'-Trihydroxyisoflavanone  Daidzein + H2O
      R06793 2-Hydroxy-2,3-dihydrogenistein  Genistein + H2O
      R07723 2,7-Dihydroxy-4'-methoxyisoflavanone  Formononetin + H2O
    4.2.1.106
      R11565 7alpha,12alpha-Dihydroxy-3-oxochol-4-en-24-oyl-CoA  12alpha-Hydroxy-3-oxochola-4,6-dien-24-oyl-CoA + H2O
      R07318 7alpha,12alpha-Dihydroxy-3-oxochol-4-enoate  12alpha-Hydroxy-3-oxochola-4,6-dienoate + H2O
      R11566 7alpha-Hydroxy-3-oxochol-4-en-24-oyl-CoA  3-Oxochola-4,6-dien-24-oyl-CoA + H2O
    4.2.1.107
      R04813 (24R,25R)-3alpha,7alpha,12alpha,24-Tetrahydroxy-5beta-cholestanoyl-CoA  (24E)-3alpha,7alpha,12alpha-Trihydroxy-5beta-cholest-24-enoyl-CoA + H2O
      R04809 (24E)-3alpha,7alpha-Dihydroxy-5beta-cholest-24-enoyl-CoA + H2O  (24R,25R)-3alpha,7alpha,24-Trihydroxy-5beta-cholestanoyl-CoA
    4.2.1.108
      R06979 N(gamma)-Acetyldiaminobutyrate  H2O + Ectoine
    4.2.1.109
      R07392 S-Methyl-5-thio-D-ribulose 1-phosphate  2,3-Diketo-5-methylthiopentyl-1-phosphate + H2O
    4.2.1.110
      R09694 1,5-Anhydro-D-fructose  1,5-Anhydro-4-deoxy-D-glycero-hex-3-en-2-ulose + H2O
      R09695 1,5-Anhydro-4-deoxy-D-glycero-hex-3-en-2-ulose  2-Hydroxy-2-(hydroxymethyl)-2H-pyran-3(6H)-one
      R09696 1,5-Anhydro-D-fructose  2-Hydroxy-2-(hydroxymethyl)-2H-pyran-3(6H)-one + H2O
    4.2.1.111
      R09694 1,5-Anhydro-D-fructose  1,5-Anhydro-4-deoxy-D-glycero-hex-3-en-2-ulose + H2O
    4.2.1.112
      R05380 Acetaldehyde  Acetylene + H2O
    4.2.1.113
      R04031 2-Succinylbenzoate + H2O  (1R,6R)-6-Hydroxy-2-succinylcyclohexa-2,4-diene-1-carboxylate
    4.2.1.114
      R03444 (R)-2-Hydroxybutane-1,2,4-tricarboxylate  (Z)-But-1-ene-1,2,4-tricarboxylate + H2O
      R04371 Homoisocitrate  (Z)-But-1-ene-1,2,4-tricarboxylate + H2O
      R09720 (R)-2-Hydroxybutane-1,2,4-tricarboxylate  Homoisocitrate
      R10391 (R)-(Homo)2-citrate  (-)-threo-Iso(homo)2-citrate
      R10392 (R)-(Homo)2-citrate  cis-(Homo)2-aconitate + H2O
      R10393 cis-(Homo)2-aconitate + H2O  (-)-threo-Iso(homo)2-citrate
      R10394 (R)-(Homo)3-citrate  (-)-threo-Iso(homo)3-citrate
      R10395 (R)-(Homo)3-citrate  cis-(Homo)3-aconitate + H2O
      R10396 cis-(Homo)3-aconitate + H2O  (-)-threo-Iso(homo)3-citrate
    4.2.1.115
      R09697 UDP-N-acetyl-alpha-D-glucosamine  UDP-2-acetamido-2,6-dideoxy-beta-L-arabino-hexos-4-ulose + H2O
    4.2.1.116
      R03045 3-Hydroxypropionyl-CoA  Propenoyl-CoA + H2O
    4.2.1.117
      R11263 2-Methylcitrate  2-Methyl-trans-aconitate + H2O
    4.2.1.118
      R01627 3-Dehydroshikimate  3,4-Dihydroxybenzoate + H2O
    4.2.1.119
      R09698 (3R)-3-Hydroxyacyl-CoA  trans-2,3-Dehydroacyl-CoA + H2O
      R07935 (3R,6Z,9Z,12Z,15Z,18Z,21Z)-3-Hydroxytetracosahexaenoyl-CoA  (2E,6Z,9Z,12Z,15Z,18Z,21Z)-Tetracosaheptaenoyl-CoA + H2O
      R07951 (3R,6Z,9Z,12Z,15Z,18Z)-3-Hydroxytetracosapentaenoyl-CoA  (2E,6Z,9Z,12Z,15Z,18Z)-Tetracosahexaenoyl-CoA + H2O
    4.2.1.120
      R10782 4-Hydroxybutyryl-CoA  Crotonoyl-CoA + H2O
    4.2.1.121
      R09699 9(S)-HPODE  Colneleate + H2O
      R07867 9(S)-HPOT  Colnelenic acid + H2O
    4.2.1.122
      R00674 L-Serine + Indole  L-Tryptophan + H2O
    4.2.1.123
      R02875 Squalene + H2O  Tetrahymanol
    4.2.1.124
      R09700 Arabidiol  (S)-2,3-Epoxysqualene + H2O
    4.2.1.125
      R09701 Dammarenediol-II  (S)-2,3-Epoxysqualene + H2O
    4.2.1.126
      R08555 (R)-Lactate + N-Acetyl-D-glucosamine 6-phosphate  N-Acetylmuramic acid 6-phosphate + H2O
    4.2.1.127
      R09702 (+)-Linalool  Myrcene + H2O
    4.2.1.128
      R09743 Lupan-3beta,20-diol  (S)-2,3-Epoxysqualene + H2O
    4.2.1.129
      R07323 Squalene + H2O  Diplopterol
    4.2.1.130
      R09796 (R)-Lactate  Methylglyoxal + H2O
    4.2.1.131
      R07519 Lycopene + H2O  1-Hydroxy-1,2-dihydrolycopene
      R09790 1,1'-Dihydroxylycopene  1-Hydroxy-1,2-dihydrolycopene + H2O
      R07516 gamma-Carotene + H2O  1'-Hydroxy-gamma-carotene
      R07522 Anhydrorhodovibrin + H2O  Rhodovibrin
      R07528 3,4-Dihydroanhydrorhodovibrin + H2O  3',4'-Dihydrorhodovibrin
      R07532 all-trans-Neurosporene + H2O  Chloroxanthin
      R07536 Spheroidene + H2O  Hydroxyspheroidene
      R07539 Spheroidenone + H2O  Hydroxyspheroidenone
      R07543 Chlorobactene + H2O  Hydroxychlorobactene
    4.2.1.132
      R09960 4-Hydroxy-2-oxohexanoic acid  (2Z,4Z)-2-Hydroxyhexa-2,4-dienoate + H2O
      R05864 2-Hydroxy-cis-hex-2,4-dienoate + H2O  4-Hydroxy-2-oxohexanoic acid
    4.2.1.133
      R09967 Copal-8-ol diphosphate  Geranylgeranyl diphosphate + H2O
    4.2.1.134
      R10827 Very-long-chain (3R)-3-hydroxyacyl-CoA  Very-long-chain trans-2,3-dehydroacyl-CoA + H2O
      R07760 3-Hydroxyoctadecanoyl-CoA  (2E)-Octadecenoyl-CoA + H2O
    4.2.1.135
      R10266 UDP-N-acetyl-alpha-D-glucosamine  UDP-2-acetamido-4-dehydro-2,6-dideoxyglucose + H2O
    4.2.1.136
      R10267 ADP + (6S)-6beta-Hydroxy-1,4,5,6-tetrahydronicotinamide-adenine dinucleotide  AMP + Orthophosphate + NADH
      R10268 ADP + (6S)-6beta-Hydroxy-1,4,5,6-tetrahydronicotinamide-adenine dinucleotide phosphate  AMP + Orthophosphate + NADPH
    4.2.1.137
      R10269 Sporulenol  Tetraprenyl-beta-curcumene + H2O
    4.2.1.138
      R09835 (+)-beta-Caryophyllene + H2O  (+)-Caryolan-1-ol
    4.2.1.139
      R12307 (4R)-4,2'-Dihydroxyisoflavan  Pterocarpan + H2O
      R07738 7,2'-Dihydroxy-4'-methoxy-isoflavanol  Medicarpin + H2O
    4.2.1.140
      R01538 D-Gluconic acid  2-Dehydro-3-deoxy-D-gluconate + H2O
      R03033 D-Galactonate  2-Dehydro-3-deoxy-D-galactonate + H2O
    4.2.1.141
      R09186 2-Dehydro-3-deoxy-D-xylonate  2,5-Dioxopentanoate + H2O
    4.2.1.142
      R10475 5'-Oxoaverantin  (1'S,5'S)-Averufin + H2O
    4.2.1.143
      R10402 Versiconal  Versicolorin B + H2O
    4.2.1.144
      R06595 5-Amino-5-deoxy-3-dehydroshikimate  3-Amino-5-hydroxybenzoate + H2O
    4.2.1.145
      R09364 beta-Hydroxyarginine  L-Capreomycidine + H2O
    4.2.1.146
      R10532 L-Galactonate  2-Dehydro-3-deoxy-L-galactonate + H2O
    4.2.1.147
      R08058 5,6,7,8-Tetrahydromethanopterin + Formaldehyde  5,10-Methylenetetrahydromethanopterin + H2O
    4.2.1.148
      R05076 L-erythro-3-Methylmalyl-CoA  2-Methylfumaryl-CoA + H2O
    4.2.1.149
      R10675 L-Carnitinyl-CoA  (E)-4-(Trimethylammonio)but-2-enoyl-CoA + H2O
    4.2.1.150
      R03026 (S)-3-Hydroxybutanoyl-CoA  Crotonoyl-CoA + H2O
    4.2.1.151
      R10666 Chorismate  3-[(1-Carboxyvinyl)oxy]benzoate + H2O
    4.2.1.152
      R10761 Hydroperoxyicosatetraenoate  Oxoicosatetraenoate + H2O
      R13044 12(R)-HPETE  12-OxoETE + H2O
      R13045 12(S)-HPETE  12-OxoETE + H2O
    4.2.1.153
      R09282 3-Methylfumaryl-CoA + H2O  (3S)-Citramalyl-CoA
    4.2.1.154
      R06699 Tetracenomycin F2  Tetracenomycin F1 + H2O
    4.2.1.155
      R06973 3-Oxopropanoate  Acetaldehyde + CO2
      R10936 3-(Methylthio)acryloyl-CoA + 2 H2O  Acetaldehyde + Methanethiol + CoA + CO2
      R10945 3-(Methylthio)acryloyl-CoA + H2O  3-Hydroxy-3-(methylthio)propanoyl-CoA
      R10946 3-Hydroxy-3-(methylthio)propanoyl-CoA  3-Oxopropionyl-CoA + Methanethiol
      R10947 3-Oxopropionyl-CoA + H2O  3-Oxopropanoate + CoA
    4.2.1.156
      R11075 L-Altarate  5-Dehydro-4-deoxy-D-glucarate + H2O
    4.2.1.157
      R11076 (R)-2-Hydroxyisocaproyl-CoA  Isocaprenoyl-CoA + H2O
    4.2.1.158
      R11077 D-Galactarate  (2S,3R)-2,3-Dihydroxy-5-oxohexanedioate + H2O
    4.2.1.159
      R05518 dTDP-4-oxo-6-deoxy-D-glucose  dTDP-3,4-dioxo-2,6-dideoxy-D-glucose + H2O
      R06428 dTDP-4-oxo-6-deoxy-D-glucose  dTDP-2,6-dideoxy-D-glycero-hex-2-enos-4-ulose + H2O
      R11034 dTDP-2,6-dideoxy-D-glycero-hex-2-enos-4-ulose  dTDP-3,4-dioxo-2,6-dideoxy-D-glucose
    4.2.1.160
      R11072 2,5-Diamino-6-(5-phospho-D-ribosylamino)pyrimidin-4(3H)-one  Dihydroneopterin phosphate + H2O
    4.2.1.161
      R12710 Bacterioruberin  Bisanhydrobacterioruberin + 2 H2O
      R12711 Bacterioruberin  Monoanhydrobacterioruberin + H2O
      R12712 Monoanhydrobacterioruberin  Bisanhydrobacterioruberin + H2O
    4.2.1.162
      R11214 6-Deoxy-6-sulfo-D-gluconate  2-Dehydro-3,6-dideoxy-6-sulfo-D-gluconate + H2O
    4.2.1.164
      R08930 dTDP-4-oxo-2,6-dideoxy-D-glucose + Reduced ferredoxin + H+  dTDP-4-oxo-2,3,6-trideoxy-D-glucose + H2O + Oxidized ferredoxin
    4.2.1.165
      R09054 3-Vinylbacteriochlorophyllide a + H2O  3-Hydroxyethylbacteriochlorophyllide a
      R09059 Chlorophyllide + H2O  3-Hydroxyethylchlorophyllide a
    4.2.1.166
      R11408 2-Phosphinomethylmalate  3-Phosphinomethylmalate
    4.2.1.168
      R11409 GDP-4-dehydro-6-deoxy-D-mannose + L-Glutamate  GDP-4-dehydro-3,6-dideoxy-alpha-D-mannose + 2-Oxoglutarate + Ammonia
    4.2.1.169
      R11506 Bacteriochlorophyllide d  3-Vinyl bacteriochlorophyllide d + H2O
      R11510 8-Ethyl-12-methyl-3-vinylbacteriochlorophyllide d + H2O  8-Ethyl-12-methylbacteriochlorophyllide d
      R11511 8,12-Diethyl-3-vinylbacteriochlorophyllide d + H2O  8,12-Diethylbacteriochlorophyllide d
      R11512 12-Ethyl-8-propyl-3-vinylbacteriochlorophyllide d + H2O  12-Ethyl-8-propylbacteriochlorophyllide d
      R11513 12-Ethyl-8-isobutyl-3-vinylbacteriochlorophyllide d + H2O  12-Ethyl-8-isobutylbacteriochlorophyllide d
    4.2.1.170
      R08620 2-(2'-Methylthio)ethylmalic acid  3-(2'-Methylthio)ethylmalic acid
      R08624 2-(3'-Methylthio)propylmalic acid  3-(3'-Methylthio)propylmalic acid
      R08628 2-(4'-Methylthio)butylmalic acid  3-(4'-Methylthio)butylmalic acid
      R08634 2-(5'-Methylthio)pentylmalic acid  3-(5'-Methylthio)pentylmalic acid
      R08641 2-(6'-Methylthio)hexylmalic acid  3-(6'-Methylthio)hexylmalic acid

The hierarchy described above: Enzymatic Reactions
KEGG BRITE hierarchy br08201
